# 4-hydroxycinnamoyl-CoA:cyanidin 3,5-O-diglucoside 6''-O-acyltransferase
KEGG reaction R06545

Equation:
Cyanidin 3,5-O-diglucoside + p-Coumaroyl-CoA <=> Cyanidin 3-O-(6-O-p-coumaroyl)glucoside-5-O-glucoside + CoA

Compounds:
  CoA (C00010, C21H36N7O16P3S)
  p-Coumaroyl-CoA (C00223, C30H42N7O18P3S)
  Cyanidin 3,5-O-diglucoside (C08639, C27H31O16)
  Cyanidin 3-O-(6-O-p-coumaroyl)glucoside-5-O-glucoside (C12096, C36H37O18)

Substrate-product pairs:
  CoA / p-Coumaroyl-CoA (RC00004)
  Cyanidin 3,5-O-diglucoside / Cyanidin 3-O-(6-O-p-coumaroyl)glucoside-5-O-glucoside (RC00041)

Pathways:
  Anthocyanin biosynthesis (map00942)

Enzymes:
  anthocyanidin 3-O-glucoside 6''-O-acyltransferase (EC 2.3.1.215)

Orthologs:
  anthocyanidin 3-O-glucoside 6''-O-acyltransferase (K21383)

Comment:
  anthocyanin 3-aromatic acyltransferase
